Organism: Leifsonia xyli subsp. xyli (strain CTCB07)

Member: Peroxynitrite isomerase, gene Lxx18350, UniProt Q6ADH0, EC 5.99.-.-
  peroxynitrite => nitrate [RHEA:63116]
  Cofactors: heme b
  Evidence for the pathway: by sequence model

Pathway: Nitrogen metabolism in Leifsonia xyli subsp. xyli (strain CTCB07).
